Dihydrotestosterone
Gasterosteus aculeatus, Comparative Toxicogenomics Database, MeSH D013196

Dihydrotestosterone results in increased expression of mRNA:
- SPG1 (PMID 25171099)

Interactions in context:
- Flutamide inhibits the reaction [Dihydrotestosterone results in increased expression of SPG1 mRNA] (PMID 25171099)
